Pathway figure: Benzo(a)pyrene and Gut Microbiome Crosstalk: Health Risk Implications
Paper: Benzo(a)pyrene and Gut Microbiome Crosstalk: Health Risk Implications. Intan Rizki Mauliasari, et al. Toxics. 2024 Dec;12(12). PMC11840287, F3
Automatic matches of the figure's words to Homo sapiens gene names (unchecked): PHB2, SIL1, SEMA6A, CYP1A1, NPS, HM13, IRF6, IGHE, CPT1B, IL5, IL4, IL13, ETV3

Caption: (a) A schematic illustration depicting the metabolic pathway of B(a)P (i) elucidating its enterohepatic circulation and association with cancer development involving diverse bacterial interactions and (ii) delineating its toxicity, which induces damage to bacterial cells, subsequently contributing to immune disorders and resultant diseases. (b) Illustration of (i) several types of MP/NP characteristics on combined adsorption with B(a)P and (ii) mechanism of micro-/nanoplastic (MP/NP) co-exposure with B(a)P and single exposure of MPs/NPs on gut microbiome disturbances which induces reactive oxygen species (ROS) production, increasing antioxidant activity and causing several chronic diseases in different organs. Yet the co-exposure MPs and B(a)P study effects on gut microbiota require further research, this co-exposure may also damage gut microbiome cells potentially leading to dysbiosis
